PRKAA1: innate immunity interactions
Curated in InnateDB. Organism: Homo sapiens.

- AES interacts with PRKAA1 (physical association). two hybrid, PMID 25416956
- PRKAA1 interacts with ELAVL1 (physical association; PRKAA1 rna). anti bait coimmunoprecipitation, epithelial cell, cervical cancer cell line, PMID 19322201
- Phosphorylation of Tbc1d1 by PRKAA1 (phosphorylation reaction; PRKAA1 as enzyme, Tbc1d1 as enzyme target). protein kinase assay, PMID 18276596